A compound

Properties:
- Formula: C8H16N2O4Se2
- Exact mass: 363.9441
- Mol weight: 362.17

Reactions:
- 2 Selenohomocysteine <=> this compound (R04943)

The compound described above: Selenohomocystine
KEGG compound C05707

Cross-references:
- PubChem: 8014
- ChEBI: 27461
- NIKKAJI: J1.367.527I
